GMP biosynthesis in Bifidobacterium longum (strain NCC 2705)

Class: Purine metabolism

Sub-pathway: GMP from XMP (L-Gln route)
Step 1 of 1: GMP synthase [glutamine-hydrolyzing], gene guaA (BL0960), UniProt Q8G5P4, EC 6.3.5.2
  XMP + L-glutamine + ATP + H2O = GMP + L-glutamate + AMP + diphosphate + 2 H(+) [RHEA:11680]
  Evidence for the pathway: by sequence model
